Putative pathway of 2-keto-gluconic acid synthesis in the periplasm of Pseudomonas aureofaciens
A Novel Pyrroloquinoline Quinone-Dependent 2-Keto-d-Glucose Dehydrogenase from Pseudomonas aureofaciens. Kiwamu Umezawa, et al. J Bacteriol. 2015 Apr;197(8):1322-1329. PMC4372734, F5

Putative pathway of 2-keto-gluconic acid synthesis in the periplasm of Pseudomonas aureofaciens. The pathway proposed in the present study is enclosed by a dashed line. GDH, d-glucose dehydrogenase; GADH, d-gluconate dehydrogenase; 2KGDH, 2-keto-glucose dehydrogenase.

Text mining of the figure suggests these Homo sapiens genes: H6PD
